Reaction: O2 + Reduced acceptor + Androst-4-ene-3,17-dione <-> H2O + Acceptor + 3-Oxo-13,17-secoandrost-4-ene-17,13alpha-lactone (SABIO-RK)